a 5'-end methyltriphosphate-guanosine-ribonucleotide-snRNA + 2-oxoglutarate + O2 = a 5'-end triphospho-guanosine-ribonucleotide-snRNA + formaldehyde + succinate + CO2 + H(+)
Rhea reaction RHEA:58784

Left side:
- a 5'-end methyltriphosphate-guanosine-ribonucleotide-snRNA: GENERIC:15220; reactive part 5'-methyltriphosphate-guanosine-ribonucleotide residue (CHEBI:142789)
- 2-oxoglutarate [2-oxoglutarate(2−)]: CHEBI:16810; formula C5H4O5, charge -2; SMILES O=C([O-])CCC(=O)C(=O)[O-]
- O2 [dioxygen]: CHEBI:15379; formula O2, charge 0; SMILES O=O
Right side:
- a 5'-end triphospho-guanosine-ribonucleotide-snRNA: GENERIC:15221; reactive part 5'-triphospho-guanosine-ribonucleotide residue (CHEBI:138278)
- formaldehyde: CHEBI:16842; formula CH2O, charge 0; SMILES C=O
- succinate [succinate(2−)]: CHEBI:30031; formula C4H4O4, charge -2; SMILES O=C([O-])CCC(=O)[O-]
- CO2 [carbon dioxide]: CHEBI:16526; formula CO2, charge 0; SMILES O=C=O
- H(+) [hydron]: CHEBI:15378; formula H, charge 1; SMILES [H+]
Reaction SMILES (left to right): *O[C@H]1[C@@H](O)[C@H](*)O[C@@H]1COP(=O)([O-])O[C@H]1[C@@H](O)[C@H](N2/C=N\C3=C2N=C(N)NC3=O)O[C@@H]1COP(=O)([O-])OP(=O)([O-])OP(=O)([O-])OC.O=C([O-])CCC(=O)C(=O)[O-].O=O>>*O[C@H]1[C@@H](O)[C@H](*)O[C@@H]1COP(=O)([O-])O[C@H]1[C@@H](O)[C@H](N2/C=N\C3=C2N=C(N)NC3=O)O[C@@H]1COP(=O)([O-])OP(=O)([O-])OP(=O)([O-])[O-].[H]C([H])=O.O=C([O-])CCC(=O)[O-].O=C=O.[H+]
Status: approved, chemically balanced.

Enzymes curated in Swiss-Prot (9 proteins, 8 organisms):
- Homo sapiens (Human): JMJD6, Bifunctional arginine demethylase and lysyl-hydroxylase JMJD6 (Q6NYC1; experimental; PMID:24360279)
- Bos taurus (Bovine): JMJD6, Bifunctional arginine demethylase and lysyl-hydroxylase JMJD6 (Q58DS6; by similarity)
- Danio rerio (Zebrafish) (Brachydanio rerio): jmjd6, Bifunctional arginine demethylase and lysyl-hydroxylase JMJD6 (Q6PFM0; by similarity)
- Gallus gallus (Chicken): JMJD6, Bifunctional arginine demethylase and lysyl-hydroxylase JMJD6 (Q5ZMK5; by similarity)
- Mus musculus (Mouse): Jmjd6, Bifunctional arginine demethylase and lysyl-hydroxylase JMJD6 (Q9ERI5; by similarity)
- Pongo abelii (Sumatran orangutan) (Pongo pygmaeus abelii): JMJD6, Bifunctional arginine demethylase and lysyl-hydroxylase JMJD6 (Q5R6G2; by similarity)
- Rattus norvegicus (Rat): Jmjd6, Bifunctional arginine demethylase and lysyl-hydroxylase JMJD6 (Q6AYK2; by similarity)
- Xenopus laevis (African clawed frog): jmjd6-a, Bifunctional arginine demethylase and lysyl-hydroxylase JMJD6-A (Q6GND3; by similarity); jmjd6-b, Bifunctional arginine demethylase and lysyl-hydroxylase JMJD6-B (Q7ZX37; by similarity)

Literature: PMID:24360279
